MNXR193260: branched-chain beta-ketoacyl-[acyl-carrier-protein] synthase

Reaction: 2-methylpropanoyl-CoA + H(+) + a malonyl-[acp] = a 4-methyl-3-oxopentanoyl-[acp] + CO2 + CoA
Mass and charge balanced.
Compounds:
- 2-methylpropanoyl-CoA (MNXM1104531; chebi:57338), C25H38N7O17P3S, charge -4, SMILES CC(C)C(=O)SCCNC(=O)CCNC(=O)[C@H](O)C(C)(C)COP(=O)([O-])OP(=O)([O-])OC[C@H]1O[C@@H](N2C=NC3=C2N=CN=C3N)[C@H](O)[C@@H]1OP(=O)([O-])[O-]
- H(+) (MNXM1; mnx:PROTON), H, charge 1, SMILES [H+]
- a malonyl-[acp] (MNXM731939; metacycM:MALONYL-ACP), C17H26N3O11PS*2, charge -2, SMILES [*]N[C@@H](COP(=O)([O-])OCC(C)(C)[C@@H](O)C(=O)NCCC(=O)NCCSC(=O)CC(=O)[O-])C([*])=O
- a 4-methyl-3-oxopentanoyl-[acp] (MNXM1133894; metacycM:4-Methyl-3-Oxopentanoyl-ACP), C20H33N3O10PS*2, charge -1, SMILES [*]N[C@@H](COP(=O)([O-])OCC(C)(C)[C@@H](O)C(=O)NCCC(=O)NCCSC(=O)CC(=O)C(C)C)C([*])=O
- CO2 (MNXM13; chebi:16526), CO2, charge 0, SMILES O=C=O
- CoA (MNXM727276; chebi:57287), C21H32N7O16P3S, charge -4, SMILES CC(C)(COP(=O)([O-])OP(=O)([O-])OC[C@H]1O[C@@H](N2C=NC3=C2N=CN=C3N)[C@H](O)[C@@H]1OP(=O)([O-])[O-])[C@@H](O)C(=O)NCCC(=O)NCCS
EC numbers: 2.3.1.300 (branched-chain beta-ketoacyl-[acyl-carrier-protein] synthase)

The same reaction in each source database:
- MetaCyc RXN-21611: isobutanoyl-CoA + a malonyl-[acp] + H+ => a 4-methyl-3-oxopentanoyl-[acp] + coenzyme A + CO2
